# ATP-dependent RNA helicase SUPV3L1/SUV3
KEGG ortholog K17675
Symbol: SUPV3L1, SUV3
EC: 5.6.2.6

[Functional classification]
- KEGG Orthology (KO) > Brite Hierarchies > Protein families: genetic information processing > Mitochondrial biogenesis
- Enzymes > 3. Hydrolases > 3.6  Acting on acid anhydrides > 3.6.4  Acting on acid anhydrides to facilitate cellular and subcellular movement > 3.6.4.13  RNA helicase
- Mitochondrial biogenesis > Mitochondrial DNA transcription, translation, and replication factors > Mitochondrial transcription and translation factors > Other mitochondrial DNA transcription and translation factors

[Genes in model organisms]
- Homo sapiens (human): SUPV3L1
- Mus musculus (house mouse): Supv3l1
- Drosophila melanogaster (fruit fly): Suv3
- Caenorhabditis elegans (nematode): C08F8.2
- Saccharomyces cerevisiae (budding yeast): SUV3
- Arabidopsis thaliana (thale cress): ATSUV3, AT5G39840
- Rattus norvegicus (rat): Supv3l1
- Danio rerio (zebrafish): supv3l1
- Schizosaccharomyces pombe (fission yeast): rpm2
- Oryza sativa japonica (Japanese rice): OsJ_12550, OsJ_15051

[Cross-references]
- COG: COG0513
- GO: 0034458 0003724

[References]
- Szczesny RJ et al. Down-regulation of human RNA/DNA helicase SUV3 induces apoptosis by a caspase- and AIF-dependent pathway. Biol Cell 99:323-32 (2007) doi:10.1042/BC20060108
